bmb (ZFIN:ZDB-GENE-030131-5577)
Organism: Danio rerio
Type: Gene Ontology causal activity model

Annotated activities:
- bmb acts causally upstream of or within karyomere membrane fusion [mutant phenotype: PMID 22863006]
- bmb acts causally upstream of or within pronuclear fusion [mutant phenotype: PMID 22863006]